MRAP
Organism: Homo sapiens
Identifier: Q8TCY5
Protein name: Melanocortin-2 receptor accessory protein

Regulation collected from pathway and interaction resources:
- POMC (Pro-opiomelanocortin) acts on MRAP [Cellinker; PMID 19028547]
- PPARG (Peroxisome proliferator-activated receptor gamma) induces transcription of MRAP [ExTRI, NTNU.Curated; PMID 23994134]
- Binding partners, no direction known: MRAP [HINT, Lit-BM-17; PMID 18077336, 20371771]; MRAP2 [HINT, Lit-BM-17; PMID 19329486, 20371771]

Intercellular roles and location: intracellular, plasma membrane, transmembrane